CEACAM1 (Homo sapiens): relations recorded in PhosphoSitePlus

CEACAM1 has its phosphorylation controlled by CAMK2D [PMID 17546042, 19909740, 24302721]; GSK3B [PMID 11278391, 11313949, 23499736, 34656562, 34666041]; PRKACA [PMID 19146852, 34656562]; SRC [PMID 11278391, 11485912, 20736484, 34656562, 34666041].